A mathematical model

Component F6P
  values: F6P = 0.2 mM
  d(F6P)/dtime = V_hk - (V_pfk - V_pfk2)
Component F26P
  values: F26P = 0.001 mM
  d(F26P)/dtime = V_pfk2
Component GAP
  values: GAP = 0.0405 mM
  d(GAP)/dtime = 2 * V_pfk - V_pk
Component PYR
  values: PYR = 0.1 mM
  d(PYR)/dtime = V_pk - (V_op + V_ldh)
Component LAC
  values: LAC = 0.5 mM
  d(LAC)/dtime = 2.25 * V_ldh + V_lac
Component ATP
  values: ATP = 2.402 mM
  d(ATP)/dtime = (2 * V_pk + 15 * V_op + V_ck - (V_hk + V_pfk + V_pfk2 + V_ATPase)) * (1 - dAMP_dATP)^(-1)
Component PCr
  values: PCr = 18.14 mM
  d(PCr)/dtime = -V_ck
Component V_hk
  values: Vmax_hk = 2.5 mM per s, Km_ATP_hk = 0.5 mM, KI_F6P = 0.068 mM
  V_hk = Vmax_hk * ATP / (ATP + Km_ATP_hk) * (1 + (F6P / KI_F6P)^4)^(-1)
Component V_pfk
  values: Vmax_pfk = 3.85 mM per s, Km_ATP_pfk = 0.05 mM, Km_F6P_pfk = 0.18 mM, Km_F26P_pfk = 0.01 mM
  V_pfk = Vmax_pfk * F6P / (F6P + Km_F6P_pfk) * ATP / (ATP + Km_ATP_pfk) * F26P / (F26P + Km_F26P_pfk) * ATP_inh * AMP_act
Component V_pfk2
  values: Vmaxf_pfk2 = 0.0002 mM per s, Vmaxr_pfk2 = 0.0001036 mM per s, Km_ATP_pfk2 = 0.05 mM, Km_F6P_pfk2 = 0.01 mM, Km_F26P_pfk2 = 0.0001 mM
  V_pfk2 = Vmaxf_pfk2 * ATP / (ATP + Km_ATP_pfk2) * F6P / (F6P + Km_F6P_pfk2) * AMP_pfk2 - Vmaxr_pfk2 * F26P / (F26P + Km_F26P_pfk2)
Component V_pk
  values: Vmax_pk = 5 mM per s, Km_ADP_pk = 0.005 mM, Km_GAP_pk = 0.4 mM
  V_pk = Vmax_pk * GAP / (GAP + Km_GAP_pk) * ADP / (ADP + Km_ADP_pk) * ATP_inh
Component V_op
  values: Vmax_op = 1 mM per s, Km_ADP_op = 0.005 mM, Km_PYR_op = 0.5 mM
  V_op = Vmax_op * PYR / (PYR + Km_PYR_op) * ADP / (ADP + Km_ADP_op) * 1 / (1 + 0.1 * ATP / ADP)
Component V_ldh
  values: kf_ldh = 12.5 per s, kr_ldh = 2.5355 per s
  V_ldh = kf_ldh * PYR - kr_ldh * LAC
Component V_ck
  values: kf_ck = 3 per mM s, kr_ck = 1.26 per mM s
  V_ck = kf_ck * PCr * ADP - kr_ck * Cr * ATP
Component Cr
  values: PCrtot = 20 mM
  Cr = PCrtot - PCr
Component V_ATPase
  values: Vmax_ATPase = 0.9355 mM per s, Km_ATP = 0.5 mM
  V_ATPase = Vmax_ATPase * ATP / (ATP + Km_ATP) * (1 + v_stim)
Component V_lac
  values: Vlac_0 = 0.355 mM per s, K_LAC_eff = 0.71 per s, K_LAC = 0.641
  V_lac = Vlac_0 * (1 + v_stim * K_LAC) - K_LAC_eff * LAC
Component ADP
  ADP = ATP / 2 * (-Q_adk + sqrt(u))
  u = Q_adk^2 + 4 * Q_adk * (ANP / ATP - 1)
Component dAMP_dATP
  dAMP_dATP = -1 + Q_adk / 2 + -0.5 * sqrt(u) + Q_adk * ANP / (ATP * sqrt(u))
Component AMP
  AMP = ANP - (ATP + ADP)
Component ATP_inh
  values: nATP = 0.4, KI_ATP = 1 mM
  ATP_inh = ((1 + nATP * ATP / KI_ATP) / (1 + ATP / KI_ATP))^4
Component AMP_act
  values: nAMP = 0.5, Ka_AMP = 0.05 mM
  AMP_act = ((1 + AMP / Ka_AMP) / (1 + nAMP * AMP / Ka_AMP))^4
Component v_stim
  values: stim = 1, to = 50 s, tend = 200 s, v1_n = 0.5, v2_n = 0, t_n_stim = 2 s
  v_stim = stim * (v1_n + v2_n * (time - to) / t_n_stim * exp(-(time - to) * unitpulseSB / t_n_stim)) * unitpulseSB
  unitpulseSB = {1 if time >= to and time <= to + tend; otherwise 0}
Component model_parameters
  values: ANP = 2.51 mM, Q_adk = 0.92
Component AMP_pfk2
  values: Kamp_pfk2 = 0.005 mM, nh_amp = 2
  AMP_pfk2 = (AMP / Kamp_pfk2)^nh_amp / (1 + (AMP / Kamp_pfk2)^nh_amp)

This is The control systems structures of energy metabolism (CellML model, repository biosimulations/biosimulations-physiome).

Publication: PMID 19828503

This CellML model represents version F of the published model (Table 1.F LAC shuttling) and runs in both PCEnv and COR to replicate the published results (Figure 2F). The units have been checked and they are consistent. We'd like to thank the original model author Mathieu Cloutier for his time spent curating the CellML model to get it matching the published model.
ABSTRACT: The biochemical regulation of energy metabolism (EM) allows cells to modulate their energetic output depending on available substrates and requirements. To this end, numerous biomolecular mechanisms exist that allow the sensing of the energetic state and corresponding adjustment of enzymatic reaction rates. This regulation is known to induce dynamic systems properties such as oscillations or perfect adaptation. Although the various mechanisms of energy regulation have been studied in detail from many angles at the experimental and theoretical levels, no framework is available for the systematic analysis of EM from a control systems perspective. In this study, we have used principles well known in control to clarify the basic system features that govern EM. The major result is a subdivision of the biomolecular mechanisms of energy regulation in terms of widely used engineering control mechanisms: proportional, integral, derivative control, and structures: feedback, cascade and feed-forward control. Evidence for each mechanism and structure is demonstrated and the implications for systems properties are shown through simulations. As the equivalence between biological systems and control components presented here is generic, it is also hypothesized that our work could eventually have an applicability that is much wider than the focus of the current study.
The original paper reference is cited below:
The control systems structures of energy metabolism, Mathieu Cloutier and Peter Wellstead, 2009, Journal of the Royal Society Interface, DOI: 10.1098/rsif.2009.0371. PubMed ID: 19828503